Reactions and enzymes of one metabolic pathway
1. (S)-4-hydroxy-2-oxopentanoate = (2Z)-2-hydroxypenta-2,4-dienoate + H2O
   enzyme: 2-oxopent-4-enoate hydratase (EC 4.2.1.80) [Escherichia coli K-12 mhpD]
   note: natural substrates
   ids: MetaCyc 2-OXOPENT-4-ENOATE-HYDRATASE-RXN; BRENDA BR48326
2. (S)-4-hydroxy-2-oxopentanoate = acetaldehyde + pyruvate
   enzyme: 4-hydroxy-2-oxovalerate aldolase (EC 4.1.3.39) [Escherichia coli K-12 mhpE]; 4-hydroxy-2-oxohexanoate aldolase (EC 4.1.3.43)
   note: natural substrates
   ids: MetaCyc MHPELY-RXN; BRENDA BR48692
3. acetaldehyde + CoA + NAD+ = acetyl-CoA + NADH + H+
   enzyme: acetaldehyde dehydrogenase (acetylating) (EC 1.2.1.10) [Escherichia coli K-12 mhpF, adhE, eutE]; hexadecanal dehydrogenase (acylating) (EC 1.2.1.42); butanal dehydrogenase (EC 1.2.1.57); propanal dehydrogenase (CoA-propanoylating) (EC 1.2.1.87)
   note: natural substrates
   ids: KEGG R00228; MetaCyc ACETALD-DEHYDROG-RXN; SABIO-RK 163; BRENDA BR36771
Gene names in square brackets are Swiss-Prot proteins with that EC number.

Pathway: 2-hydroxypenta-2,4-dienoate degradation (MetaCyc pathway; reactions matched in BKMS-react)